N-succinylarginine dihydrolase (astB, PA0899)

Organism: Pseudomonas aeruginosa PAO1
Location: Cytoplasmic
General function: Involved in N-succinylarginine dihydrolase activity
Specific function: Catalyzes the hydrolysis of N(2)-succinylarginine into N(2)-succinylornithine, ammonia and CO(2)

Pathways:
Arginine and proline metabolism (pae00330)

Gene Ontology:
Function: catalytic activity; hydrolase activity; hydrolase activity, acting on carbon-nitrogen (but not peptide) bonds; hydrolase activity, acting on carbon-nitrogen (but not peptide) bonds, in linear amidines; N-succinylarginine dihydrolase activity
Process: arginine metabolic process; cellular amino acid and derivative metabolic process; cellular amino acid metabolic process; cellular metabolic process; glutamine family amino acid metabolic process; metabolic process